Mechanistic basis of selected inherited cardiac arrhythmia syndromes
Gene Therapy for Cardiac Arrhythmias: Mechanisms, Modalities and Therapeutic Applications. Paschalis Karakasis, et al. Med Sci (Basel). 2025 Sep;13(3). PMC12372054, F2

Mechanistic basis of selected inherited cardiac arrhythmia syndromes. Inherited cardiac arrhythmias arise from pathogenic variants in key genes encoding proteins involved in cardiac excitability, conduction, and calcium handling. These genetic alterations—typically manifesting as either loss-of-function (LOF) or gain-of-function (GOF) mutations—disrupt the finely tuned balance of ion fluxes and intracellular signaling, culminating in distinct electrophysiologic phenotypes. Among the principal clinical entities are Brugada syndrome (BrS), catecholaminergic polymorphic ventricular tachycardia (CPVT), calcium-release deficiency syndrome (CRDS), long QT syndrome (LQTS), and short QT syndrome (SQTS). Each disorder is linked to specific molecular derangements: for example, L-type calcium channels (LTCCs), sodium-calcium exchanger 1 (NCX1), and sarcoplasmic/endoplasmic reticulum calcium ATPase 2a (SERCA2a) represent pivotal components of calcium cycling pathways whose dysfunction contributes to arrhythmogenesis. Abnormal phosphorylation states and impaired protein-protein interactions within these signaling cascades further modulate arrhythmic risk. The resultant electrical instability underscores the importance of precise ion channel regulation and excitation-contraction coupling integrity in maintaining cardiac rhythm

Candidate Homo sapiens genes, from OCR of the figure and alias matching: SCN5A, KCNQ1, KCNH2, RYR2, CASQ2
Candidate Mus musculus genes, from OCR of the figure and alias matching: Scn5a, Kcnq1, Kcnh2, Ryr2, Casq2
